Pathway figure: Whole-Genome Duplication Facilitated the Evolution of C4 Photosynthesis in Gynandropsis gynandra
Paper: Whole-Genome Duplication Facilitated the Evolution of C4 Photosynthesis in Gynandropsis gynandra. Chi-Fa Huang, et al. Mol Biol Evol. 2021 Nov;38(11):4715-4731. PMC8557433, F1

Caption: Comparison of the photosynthesis pathways at the C3–C4 intermediate stage and the C4 stage. (A) At the C3–C4 intermediate stage, a photorespiratory CO2 pump is established for transferring CO2 from M cells to BS cells. At this stage, C4 enzymes may be recruited to establish a basic C4cycle to balance nitrogen metabolism. Glycine derived from photorespiration is shuttled from M cells to BS cells. Then, the BS-restricted GLDP decarboxylates glycine to release CO2 and ammonia in BS cells. The increased CO2 concentration enhances the carboxylation of BS-Rubisco and reduces photorespiratory CO2 loss. BS-ammonia is refixed to alanine by GOGAT (glutamine oxoglutarate aminotransferase) and ALAAT (alanine aminotransferase) and alanine is shuttled from BS cells to M cells, which sustains the photorespiratory activity in peroxisome. (B) At the C4 stage, C4 enzymes involved in the NAD-ME subtype C4 photosynthesis are upregulated in expression to enhance the concentration of CO2 in BS cells. Because Rubisco is restricted in BS cells at the C4 stage, the increased CO2 concentration limits photorespiration activity, making the photorespiratory CO2 pump obsolete. The pathway in (A) was modified from the model of . Glu, glutamate; 2-OG, 2-oxoglutarate; PEP, phosphoenolpyruvate; OAA, oxaloacetate; Asp, aspartic acid; AspAT, aspartate aminotransferase.
